A KEGG ortholog group

Pathways:
Parathyroid hormone synthesis, secretion and action (map04928)

Diseases:
Duane retraction syndrome (H00633)
Multicentric carpotarsal osteolysis syndrome (H01865)

Functional classification:
KEGG Orthology (KO) > Brite Hierarchies > Protein families: genetic information processing > Transcription factors
Transcription factors > Eukaryotic type > Basic leucine zipper (bZIP) > AP-1(-like) components, Maf

Name of this ortholog: transcription factor MAFB
KEGG ortholog K09036
Symbol: MAFB

Genes in model organisms:
Homo sapiens (human): MAFB
Mus musculus (house mouse): Mafb
Rattus norvegicus (rat): Mafb
Danio rerio (zebrafish): mafbb, mafba

References:
Wang PW et al. Human KRML (MAFB): cDNA cloning, genomic structure, and evaluation as a candidate tumor suppressor gene in myeloid leukemias. Genomics 59:275-81 (1999) PMID:10444328
